Atorvastatin
Bos taurus, Comparative Toxicogenomics Database, MeSH D000069059

Atorvastatin results in decreased expression of protein:
- EDN1, NOS3 (PMID 9637705)

Atorvastatin results in decreased expression of mRNA alternative form:
- EDN1 (PMID 9637705)

Interactions in context:
- Mevalonic Acid inhibits the reaction [Atorvastatin results in decreased expression of EDN1 mRNA alternative form] (PMID 9637705)
